MNXR204579: reaction in the MetaNetX namespace

Reaction: dihydroceramide [side 1] = dihydroceramide [side 2]
Mass and charge balanced. Transport between compartments.

The same reaction in each source database:
- VMH DHCRMter: dihydroceramide [cytosol] => dihydroceramide [endoplasmic reticulum]
- VMH DHCRMtg: dihydroceramide [cytosol] => dihydroceramide [Golgi]
